PLA2G4A (phospholipase A2 group IVA)
Homo sapiens, PhosphoSitePlus regulatory sites

Protein type: EC 3.1.1.4; EC 3.1.1.5; Lipid Metabolism - alpha-linolenic acid; Lipid Metabolism - arachidonic acid; Lipid Metabolism - ether lipid; Lipid Metabolism - glycerophospholipid; Lipid Metabolism - linoleic acid; Phospholipase
UniProt: P47712

Modified sites with a known effect (5):
- S228 phosphorylation: ATYVAGLsGSTWYMS | domain PLA2_B | function: activity, induced; enzymatic activity, induced | note: S228 induced full activity, S505 partially | PMID 15539760; 18280113
- T268 phosphorylation: HNPLLLLtPQKVKRY | domain PLA2_B | function: intracellular localization; protein conformation; enzymatic activity, induced | PMID 36351818
- T376 phosphorylation: GSKFFMGtVVKKYEE | domain PLA2_B | function: enzymatic activity, induced | process: carcinogenesis, induced; signaling pathway regulation | note: regulates mTORC2-PKC?-cPLA2 signaling | PMID 32559461
- S505 phosphorylation: LNTSYPLsPLSDFAT | domain PLA2_B | function: activity, induced; intracellular localization; protein conformation; enzymatic activity, induced | process: carcinogenesis, induced; cytoskeletal reorganization; signaling pathway regulation; cell growth, altered | protein binding: KSR (induced) | note: required for formation of lipid droplets; regulates mTORC2-PKC?-cPLA2 signaling; PLA2 binding to KSR1 is mediated by ERK . | PMID 12885780; 14530366; 18280113; 18632668; 18775330; 19176526; 32559461; 35408744; 36351818; 7766652
- S727 phosphorylation: RQNPSRCsVSLSNVE | function: molecular association, regulation; intracellular localization; enzymatic activity, induced | protein binding: ANXA2 (disrupted); S100A10 (disrupted) | other binding: Other (induced) | note: activation and localization change (binding membranes) through release of ANXA2 | PMID 18065419
